Nsmce1 (MGI:MGI:1914961)
Organism: Mus musculus
Type: Gene Ontology causal activity model

Other statements:
- Nsmce1 (located in chromosome, centromeric region (part of embryonic stem cell; existence starts and ends during mitotic anaphase)) [direct assay: PMID 26919979]
- Nsmce1 (located in chromosome, centromeric region (part of embryonic stem cell; existence starts and ends during mitotic metaphase)) [direct assay: PMID 26919979]
- Nsmce1 (located in chromosome, centromeric region (part of embryonic stem cell; existence starts and ends during mitotic prometaphase)) [direct assay: PMID 26919979]
- Nsmce1 (located in mitotic spindle pole (part of embryonic stem cell)) [direct assay: PMID 26919979]
- Nsmce1 (located in nucleus (part of embryonic stem cell; existence starts and ends during mitotic interphase)) [direct assay: PMID 26919979]
- Nsmce1 (part of Smc5-Smc6 complex (part of embryonic stem cell)) [direct assay: PMID 26919979]